Pathway figure: Pathway studio analysis of genes analyzed in the study by the gene array analysis and qPCR
Paper: The role of NFκB in spheroid formation of human breast cancer cells cultured on the Random Positioning Machine. Sascha Kopp, et al. Sci Rep. 2018;8:921. PMC5772637, F6
Text mining of the figure suggests these Homo sapiens genes: ALDOC, TMED10, COXFA4L3, PGM1, IKBKG, MT1X, ANGPTL4, CASP9, NFKBIE, RELA, PFKFB3, NFKB1, NFKBIA, CYC1, ANXA2, CASP8, FOS, DDIT4, CASP3, ANXA1, BAX, TP53, ADM, BCL2, MMP9, NDRG1, ACTG2, BNIP3, CAV2, PFKFB4

Caption: Pathway studio analysis of genes analyzed in the study by the gene array analysis and qPCR. Arrows indicate influence. Rims around the icon indicate up- (red) and down-regulation (blue). Green means un-regulated. The lower half of a rim indicates regulation in MCS, the upper half indicates regulation in the AD cells.
